Possible Homo sapiens genes, matched automatically to the figure's text: SMAD3, SMAD4, AKT1
Possible Mus musculus genes, matched automatically to the figure's text: Smad3, Smad4, Akt1

Caption: A model illustrating the mechanism underlying inhibition of TGF-β1–induced EMT and cell migration by KF. In A549 lung cancer cells, TGF-β1 activates both canonical Smad pathway and noncanonical PI3K-Akt1 pathway. The activated Akt1 directly interacts with Smad3 and phosphorylated it at Thr179 in the linker region, which leads to induction of Snail, N-cadherin, and MMP2 expression as well as repression of E-cadherin that are necessary for induction of EMT and migration of cancer cells. Kaempferol inhibits TGF-β1–induced EMT and cell migration by suppressing its downstream Akt1 activity through binding with PI3K.
Paper: Kaempferol Suppresses Transforming Growth Factor-β1–Induced Epithelial-to-Mesenchymal Transition and Migration of A549 Lung Cancer Cells by Inhibiting Akt1-Mediated Phosphorylation of Smad3 at Threonine-179. Eunji Jo, et al. Neoplasia. 2015 Jul;17(7):525-537. PMC4547409, F9
Pathway figure: Model illustrating the mechanism underlying inhibition of TGFB1–induced EMT and cell migration by KF
